Organism: Clostridium perfringens (strain ATCC 13124 / DSM 756 / JCM 1290 / NCIMB 6125 / NCTC 8237 / Type A)

Sub-pathway: S-adenosylmethioninamine from S-adenosyl-L-methionine
Step 1 of 1: S-adenosylmethionine decarboxylase proenzyme, gene speD (CPF_0527), UniProt Q0TTQ9, EC 4.1.1.50
  S-adenosyl-L-methionine + H(+) = S-adenosyl 3-(methylsulfanyl)propylamine + CO2 [RHEA:15981]
  Cofactors: pyruvate
  Function: Catalyzes the decarboxylation of S-adenosylmethionine to S-adenosylmethioninamine (dcAdoMet), the propylamine donor required for the synthesis of the polyamines spermine and spermidine from the diamine putrescine.
  Evidence for the pathway: by sequence model

Pathway: S-adenosylmethioninamine biosynthesis (amine and polyamine biosynthesis) in Clostridium perfringens (strain ATCC 13124 / DSM 756 / JCM 1290 / NCIMB 6125 / NCTC 8237 / Type A).
